MNXR182049: quinone reductase

Reaction: NADH + 2-demethylmenaquinone-13 + H(+) = 2-demethylmenaquinol-13 + NAD(+)
Mass and charge balanced.
EC numbers: 1.6.5.2 (NAD(P)H dehydrogenase (quinone))

The same reaction in each source database:
- ModelSEED rxn36809 (quinone reductase; DT-diaphorase; NAD(P)H dehydrogenase; NAD(P)H dehydrogenase (quinone); NAD(P)H menadione reductase; NAD(P)H-quinone dehydrogenase; NAD(P)H-quinone oxidoreductase; NAD(P)H2 dehydrogenase (quinone); NAD(P)H: (quinone-acceptor)oxidoreductase; NAD(P)H: menadione oxidoreductase; NAD(P)H:(quinone-acceptor) oxidoreductase; NAD(P)H:quinone oxidoreductase; NADH-menadione reductase; NQO1; NQOR-RXN.c.metaexp.CPD-12122_CPD-9971_NAD_NADH; QR1; dehydrogenase, reduced nicotinamide adenine dinucleotide (phosphate, quinone); diaphorase; flavoprotein NAD(P)H-quinone reductase; menadione oxidoreductase; menadione reductase; naphthoquinone reductase; p-benzoquinone reductase; phylloquinone reductase; reduced NAD(P)H dehydrogenase; reduced nicotinamide-adenine dinucleotide (phosphate) dehydrogenase; viologen accepting pyridine nucleotide oxidoreductase; vitamin K reductase; vitamin-K reductase): NADH + H+ + DMK-13 = NAD + DMKH2-13
- ModelSEED rxn36885 (quinone reductase; DT-diaphorase; NAD(P)H dehydrogenase; NAD(P)H dehydrogenase (quinone); NAD(P)H menadione reductase; NAD(P)H-quinone dehydrogenase; NAD(P)H-quinone oxidoreductase; NAD(P)H2 dehydrogenase (quinone); NAD(P)H: (quinone-acceptor)oxidoreductase; NAD(P)H: menadione oxidoreductase; NAD(P)H:(quinone-acceptor) oxidoreductase; NAD(P)H:quinone oxidoreductase; NADH-menadione reductase; NQO1; NQOR-RXN.d.metaexp.CPD-12122_CPD-9971_NAD_NADH; QR1; dehydrogenase, reduced nicotinamide adenine dinucleotide (phosphate, quinone); diaphorase; flavoprotein NAD(P)H-quinone reductase; menadione oxidoreductase; menadione reductase; naphthoquinone reductase; p-benzoquinone reductase; phylloquinone reductase; reduced NAD(P)H dehydrogenase; reduced nicotinamide-adenine dinucleotide (phosphate) dehydrogenase; viologen accepting pyridine nucleotide oxidoreductase; vitamin K reductase; vitamin-K reductase): NADH + H+ + DMK-13 = NAD + DMKH2-13
